IL-6/STAT3 signaling pathway
Organism: Homo sapiens
Source: CPAD, pathway

Members (4):
HAVCR1, HIC1, PHACTR4, SLC39A4